MNXR205926: reaction in the MetaNetX namespace

Reaction: PI(20:4(5Z,8Z,11Z,14Z)/0:0) + cholesterol ester = 1-phosphatidyl-1D-myo-inositol(1-) + cholesterol
Not balanced or not checked.
Compounds:
- PI(20:4(5Z,8Z,11Z,14Z)/0:0) (MNXM1511865; hmdb:HMDB0256523), C29H49O12P, charge 0, SMILES CCCCCC=CCC=CCC=CCC=CCCCC(=O)OCC(O)COP(=O)(O)OC1C(O)C(O)C(O)C(O)C1O
- cholesterol ester (MNXM1564118; vmhM:xolest2_hs), C28H45O2*, charge 0, SMILES [*]C(=O)O[C@H]1CC[C@@]2(C)C(=CC[C@H]3[C@@H]4CC[C@H]([C@H](C)CCCC(C)C)[C@@]4(C)CC[C@@H]32)C1
- 1-phosphatidyl-1D-myo-inositol(1-) (MNXM1564054; vmhM:pail_hs), C11H16O13P*2, charge -1, SMILES [*]C(=O)OC[C@H](COP(=O)([O-])O[C@@H]1[C@H](O)[C@H](O)[C@@H](O)[C@H](O)[C@H]1O)OC([*])=O
- cholesterol (MNXM726122; chebi:16113), C27H46O, charge 0, SMILES CC(C)CCC[C@@H](C)[C@H]1CC[C@H]2[C@@H]3CC=C4C[C@@H](O)CC[C@]4(C)[C@H]3CC[C@]12C

The same reaction in each source database:
- VMH LCAT4e: cholesterol + 1-phosphatidyl-1D-myo-inositol(1-) => cholesterol ester + 1-Arachidonoylglycerophosphoinositol
